Enzyme: Transferred to 1.14.14.151
EC 1.14.13.121
Class: Oxidoreductases > Acting on paired donors, with incorporation or reduction of molecular oxygen > With NADH or NADPH as one donor, and incorporation of one atom of oxygen into the other donor

## Reactions in KEGG
Vetispiradiene + 2 [Reduced NADPH---hemoprotein reductase] + 2 Oxygen <=> Solavetivone + 2 [Oxidized NADPH---hemoprotein reductase] + 3 H2O (R10073)
Vetispiradiene + [Reduced NADPH---hemoprotein reductase] + Oxygen <=> Solavetivol + [Oxidized NADPH---hemoprotein reductase] + H2O (R09576)
Solavetivol + [Reduced NADPH---hemoprotein reductase] + Oxygen <=> Solavetivone + [Oxidized NADPH---hemoprotein reductase] + 2 H2O (R09577)

## Comment
Transferred entry: premnaspirodiene oxygenase. Now EC 1.14.14.151, premnaspirodiene oxygenase

## History
EC 1.14.13.121 created 2011, deleted 2018
